MNXR172968: reaction in the MetaNetX namespace

Reaction: Prostaglandin D synthase (MNXM1100240) + 13-cis-retinal (MNXM1364168) = Enzyme-ligand complex (MNXM162296)
Not balanced or not checked.
Compounds:
- Prostaglandin D synthase (MNXM1100240; sabiorkM:31300)
- 13-cis-retinal (MNXM1364168; chebi:45487), C20H28O, charge 0, SMILES CC1=C(/C=C/C(C)=C/C=C/C(C)=C\C=O)C(C)(C)CCC1
- Enzyme-ligand complex (MNXM162296; sabiorkM:29030)

The same reaction in each source database:
- SABIO-RK 15200: 13-cis-Retinal + Prostaglandin D synthase = Enzyme-ligand complex
